3-deoxy-D-manno-octulosonate biosynthesis in Escherichia coli (strain 55989 / EAEC)

Class: Carbohydrate biosynthesis

Sub-pathway: 3-deoxy-D-manno-octulosonate from D-ribulose 5-phosphate
Step 2 of 3: 2-dehydro-3-deoxyphosphooctonate aldolase, gene kdsA (EC55989_1311), UniProt B7LGX6, EC 2.5.1.55
  D-arabinose 5-phosphate + phosphoenolpyruvate + H2O = 3-deoxy-alpha-D-manno-2-octulosonate-8-phosphate + phosphate [RHEA:14053]
  Location: Cytoplasm
  Evidence for the pathway: by sequence model
